One subsystem of Published model iMA945, a genome-scale metabolic model of an organism that the file does not name: 20 reactions.
The model file names no subsystems; reactions are grouped by the subsystem or pathway that their identifiers have in BiGG, VMH, KEGG or MetaCyc, so a group may be only a fragment of its pathway.

reaction | equation | compartment | EC | gene rule | PMID
3-deoxy-D-arabino-heptulosonate 7-phosphate synthetase | e4p + h2o + pep => 2dda7p + pi | cytoplasm | 2.5.1.54 | - | -
3-dehydroquinate synthase | 2dda7p => 3dhq + pi | cytoplasm | 4.2.3.4 | - | -
3-dehydroquinate dehydratase, irreversible | 3dhq => 3dhsk + h2o | cytoplasm | 4.2.1.10 | - | -
shikimate dehydrogenase | 3dhsk + h + nadph <=> nadp + skm | cytoplasm | 1.1.1.25, 1.1.1.282 | - | -
shikimate kinase | atp + skm => adp + h + skm5p | cytoplasm | 2.7.1.71 | - | -
3-phosphoshikimate 1-carboxyvinyltransferase | pep + skm5p <=> 3psme + pi | cytoplasm | 2.5.1.19 | - | -
chorismate synthase | 3psme => chor + pi | cytoplasm | 4.2.3.5 | - | -
anthranilate synthase | chor + gln-L => anth + glu-L + h + pyr | cytoplasm | 4.1.3.27 | - | -
anthranilate phosphoribosyltransferase | anth + prpp => ppi + pran | cytoplasm | 2.4.2.18 | - | -
phosphoribosylanthranilate isomerase (irreversible) | pran => 2cpr5p | cytoplasm | 5.3.1.24 | - | -
indole-3-glycerol-phosphate synthase | 2cpr5p + h => 3ig3p + co2 + h2o | cytoplasm | 4.1.1.48 | - | -
tryptophan synthase (indoleglycerol phosphate) | 3ig3p + ser-L => g3p + h2o + trp-L | cytoplasm | 4.2.1.20 | - | -
tryptophan synthase (indoleglycerol phosphate) | 3ig3p => g3p + indole | cytoplasm | 4.1.2.8, 4.2.1.20 | - | -
tryptophan synthase (indole) | indole + ser-L => h2o + trp-L | cytoplasm | 4.2.1.122, 4.2.1.20 | - | -
phenylalanine transaminase | akg + phe-L <=> glu-L + phpyr | cytoplasm | 2.6.1.1, 2.6.1.5, 2.6.1.57 | - | -
tyrosine transaminase | akg + tyr-L <=> 34hpp + glu-L | cytoplasm | 2.6.1.1, 2.6.1.5, 2.6.1.57 | - | -
chorismate mutase | chor => pphn | cytoplasm | 5.4.99.5 | - | -
prephenate dehydrogenase | nad + pphn => 34hpp + co2 + nadh | cytoplasm | 1.3.1.12 | - | -
prephenate dehydratase | h + pphn => co2 + h2o + phpyr | cytoplasm | 4.2.1.51, 4.2.1.91 | - | -
phospho-L-tyrosine phosphatase (periplasmic) | h2o + tyrp => pi + tyr-L | periplasm | - | - | -

Subsystem: Tyrosine, Tryptophan, and Phenylalanine Metabolism